SynGO synapse annotation of Grin2d
GO-CAM causal activity model. Organism: Rattus norvegicus.
Rationale: Electrophysiological characterisation of NR2D subunit overexposed in HEK cells. rule: NAS_MFCC-BP rationale: Protein has ligand-gated ion channel receptor activity and is localized in the presynaptic membrane (shown with high-resolution technique). The inference to term 'ligand-gated ion channel activity involved in regulation of presynaptic membrane potential (GO:0099507)' is trivial and non-controversial. Pinf_CC: [G1TPJ8] SyNGO ID 1379 (PMID:9174077, confocal) [Q62645] SyNGO ID 1387 (PMID:23159309, EM). Experimental description: Thefull-length cDNAs encoding the rat NR1 (splicevariant la, fromS.Nakanishi,InstituteforImmunology,Kyoto University, Japan), NR2B, NR2C and NR2D (from J. Boul- ter, The SalkInstitute, MolecularNeurobiologyLaboratory, SanDiego,U.S.A.) were sub cloned from there combinant displayed on an IBM compatible PC runningp Clamp(Axon, phagemid pBluescript SK(-) into the polylinker site of a mammalianexpressionvectorcontaininga cytomegalovirus (CMV)promoter(pcDNA1/Amp;Invitrogen).
Gene products: Grin2d

Annotated activities:
1. ligand-gated monoatomic ion channel activity involved in regulation of presynaptic membrane potential, enabled by Grin2d [PMID 8886398]